Ether lipid metabolism

ModelSEED model template for microbial. Each reaction is followed by the functional roles that bring it into a model.

1-Alkenylglycerophosphocholine + Acyl-CoA <=> CoA + Plasmenylcholine (rxn06313; conditional)
ATP + 1-Alkyl-sn-glycerol <=> ADP + H+ + 1-Alkyl-sn-glycero-3-phosphate (rxn06601; conditional)
  requires: alkylglycerol kinase (EC 2.7.1.93)
Acetyl-CoA + 1-Alkyl-sn-glycero-3-phosphate <=> CoA + 2-Acetyl-1-alkyl-sn-glycero-3-phosphate (rxn06386; conditional)
H2O + 2-Acetyl-1-alkyl-sn-glycero-3-phosphate <=> Phosphate + 1-Alkyl-2-acetyl-sn-glycerol (rxn06385; conditional)
CDPcholine + 1-Alkyl-2-acetyl-sn-glycerol <=> CMP + H+ + 2-Acetyl-1-alkyl-sn-glycero-3-phosphocholine (rxn06652; conditional)
H2O + 2-Acetyl-1-alkyl-sn-glycero-3-phosphocholine <=> Acetate + H+ + 1-Alkyl-sn-glycero-3-phosphocholine (rxn03077; conditional)
Acetyl-CoA + 1-Alkyl-sn-glycero-3-phosphocholine <=> CoA + 2-Acetyl-1-alkyl-sn-glycero-3-phosphocholine (rxn02462; conditional)
  requires: 1-alkylglycerophosphocholine O-acetyltransferase (EC 2.3.1.67)
CDPcholine + 1-Alkenyl-2-acylglycerol <=> CMP + H+ + Plasmenylcholine (rxn06314; conditional)
1-Alkyl-sn-glycero-3-phosphocholine + Acyl-CoA <=> CoA + 1-Radyl-2-acyl-sn-glycero-3-phosphocholine (rxn06379; conditional)
H2O + 1-Radyl-2-acyl-sn-glycero-3-phosphocholine <=> Carboxylic acid + 1-Alkyl-sn-glycero-3-phosphocholine (rxn07264; conditional)
H2O + 2-Acyl-1-alkyl-sn-glycero-3-phosphate <=> Phosphate + 1-Alkyl-2-acylglycerol (rxn06610; conditional)
CDPethanolamine + 1-Alkyl-2-acylglycerol <=> CMP + H+ + 1-Alkyl-2-acylglycerophosphoethanolamine (rxn07100; conditional)
NADP + 1-Alkyl-sn-glycero-3-phosphate <=> NADPH + H+ + O-Alkylglycerone phosphate (rxn06663; conditional)
  requires: acylglycerone-phosphate reductase (EC 1.1.1.101)
Acyl-CoA + 1-Alkyl-sn-glycero-3-phosphate <=> CoA + 2-Acyl-1-alkyl-sn-glycero-3-phosphate (rxn06664; conditional)
Acyl-CoA + 1-Alkyl-2-acetyl-sn-glycerol <=> CoA + 1-O-Alkyl-2-acetyl-3-acyl-sn-glycerol (rxn06666; conditional)
1-Alkenylglycerophosphoethanolamine + Acyl-CoA <=> CoA + Plasmenylethanolamine (rxn06686; conditional)
H2O + Plasmenylethanolamine <=> Carboxylic acid + 1-Alkenylglycerophosphoethanolamine (rxn07256; conditional)
H2O + 1-Alkenylglycerophosphoethanolamine <=> H+ + Phosphoethanolamine + 1-(1-Alkenyl)-sn-glycerol (rxn07257; conditional)
H2O + Plasmenylethanolamine <=> H+ + Phosphoethanolamine + 1-Alkenyl-2-acylglycerol (rxn07258; conditional)
  requires: phospholipase C (EC 3.1.4.3)
Acyl-CoA + 1-(1-Alkenyl)-sn-glycero-3-phosphate <=> CoA + 2-Acyl-1-(1-alkenyl)-sn-glycero-3-phosphate (rxn07259; conditional)
H2O + 2-Acyl-1-(1-alkenyl)-sn-glycero-3-phosphate <=> Phosphate + 1-Alkenyl-2-acylglycerol (rxn07260; conditional)
CMP + H+ + Plasmenylethanolamine <=> CDPethanolamine + 1-Alkenyl-2-acylglycerol (rxn07261; conditional)
H2O + Plasmenylethanolamine <=> H+ + Aminoethanol + 2-Acyl-1-(1-alkenyl)-sn-glycero-3-phosphate (rxn07262; conditional)
Choline + Plasmenylethanolamine <=> Aminoethanol + Plasmenylcholine (rxn07263; conditional)
H2O + 1-Alkenylglycerophosphoethanolamine <=> H+ + Aminoethanol + 1-(1-Alkenyl)-sn-glycero-3-phosphate (rxn07265; conditional)
CDPcholine + 1-Alkyl-2-acylglycerol <=> CMP + H+ + 1-Radyl-2-acyl-sn-glycero-3-phosphocholine (rxn07266; conditional)